Operon: hda
Organism: Escherichia coli K-12 MG1655
Source: RegulonDB 14.5
Location: 2618075-2618776, reverse strand
Promoter sequences: the transcription start is the capital letter

Genes in order:
1. hda (b2496): inibitor of reinitiation of DNA replication

Transcription units:
- hda, from promoter hdap. Weak evidence, PMID 16862137.
